ModelSEED biochemistry: EC 6.1.1 (part 2 of 2)

127 reactions.

Aspartyl-tRNA synthetase (rxn27722): ATP + L-Aspartate + ASP-tRNAs <=> PPi + AMP + H+ + Charged-ASP-tRNAs. EC 6.1.1.12; MetaCyc ASPARTATE--TRNA-LIGASE-RXN; also called Aspartate--tRNA ligase; Aspartic acid translase; L-aspartate:tRNAAsp ligase (AMP-forming); aspartate-tRNA ligase; obsolete duplicate of rxn19211, rxn38048
Aspartyl-tRNA synthetase, mitochondrial (rxn30161): ATP + L-Aspartate + tRNA(Asp) <=> PPi + AMP + H+ + L-Aspartyl-tRNA(Asp). EC 6.1.1.12, 6.1.1.23; KEGG R05577; BiGG ASPTRS, ASPTRSm, DPS1, MSD1; Rhea 19649, 19650, 19651, 19652; also called Aspartyl-tRNA synthetase; L-Aspartate:tRNA(Asp) ligase (AMP-forming); aspartate--trna ligase; not balanced as written (MI:C:5/H:12/N:-5/O:13/P:2/R:2|CI:-1); obsolete duplicate of rxn06936
ASPARTATE--TRNA-LIGASE-RXN.d (rxn38048): ATP + L-Aspartate + ASP-tRNAs <=> PPi + AMP + H+ + Charged-ASP-tRNAs. EC 6.1.1.12; MetaCyc ASPARTATE--TRNA-LIGASE-RXN; also called Aspartate--tRNA ligase; Aspartic acid translase; Aspartyl-tRNA synthetase; L-aspartate:tRNAAsp ligase (AMP-forming); obsolete duplicate of rxn19211, rxn27722
unnamed reaction (rxn47838): ATP + L-Aspartate + ASP-tRNAs <=> PPi + AMP. EC 6.1.1.12; MetaCyc ASPARTATE--TRNA-LIGASE-RXN; not balanced as written (MI:C:-32/H:-40/N:-12/O:-24/P:-3/R:-1|CI:2)
D-Alanine:poly(ribitol phosphate) ligase (AMP-forming) (rxn06227): ATP + D-Alanine + (Ribitol phosphate)n <=> PPi + AMP + O-D-Alanyl-poly(ribitol phosphate). EC 6.1.1.13; KEGG R02718; MetaCyc 6.1.1.13-RXN; also called D-alanine-D-alanyl carrier protein ligase; D-alanine-activating enzyme; D-alanine-membrane acceptor ligase; D-alanine-poly(phosphoribitol) ligase
D-alanine-poly(phosphoribitol) ligase (rxn10191): 45 ATP + 45 D-Alanine + Prenol-45n teichoic acid <=> 45 PPi + 45 AMP + 45 H+ + Prenol-45n teichoic acid-alanine substituted. EC 6.1.1.13
glycine:tRNA(Gly) ligase (AMP-forming) (rxn06438): ATP + Glycine + tRNA(Gly) <=> PPi + AMP + H+ + Glycyl-tRNA(Gly). EC 6.1.1.14; KEGG R03654; BiGG GLYTRS, GRS1, GRS2; Rhea 16013, 16014, 16015, 16016; also called Glycyl-tRNA synthetase; glycine---tRNA ligase; glycine--trna ligase; not balanced as written (MI:C:5/H:12/N:-5/O:13/P:2/R:2|CI:-1)
glycyl-transfer ribonucleate synthetase (rxn19854): ATP + Glycine + GLY-tRNAs <=> PPi + AMP + H+ + Charged-GLY-tRNAs. EC 6.1.1.14; MetaCyc GLYCINE--TRNA-LIGASE-RXN; also called Glycine--tRNA ligase; Glycyl translase; Glycyl-tRNA synthetase; glycine-tRNA ligase
Glycyl translase (rxn27908): ATP + Glycine + GLY-tRNAs <=> PPi + AMP + H+ + Charged-GLY-tRNAs. EC 6.1.1.14; MetaCyc GLYCINE--TRNA-LIGASE-RXN; also called Glycine--tRNA ligase; Glycyl-tRNA synthetase; glycine-tRNA ligase; glycine:tRNAGly ligase (AMP-forming); obsolete duplicate of rxn19854, rxn38125
glycine---tRNA ligase, mitochondria (rxn35213): ATP + Glycine + tRNA(Gly) <=> PPi + AMP + H+ + Glycyl-tRNA(Gly). EC 6.1.1.14; KEGG R03654; BiGG GLYTRS, GRS1, GRS2; Rhea 16013, 16014, 16015, 16016; also called Glycine:tRNA(Gly) ligase (AMP-forming); Glycyl-tRNA synthetase; glycine---tRNA ligase; glycine--trna ligase; not balanced as written (MI:C:5/H:12/N:-5/O:13/P:2/R:2|CI:-1); obsolete duplicate of rxn06438
GLYCINE--TRNA-LIGASE-RXN.e (rxn38125): ATP + Glycine + GLY-tRNAs <=> PPi + AMP + H+ + Charged-GLY-tRNAs. EC 6.1.1.14; MetaCyc GLYCINE--TRNA-LIGASE-RXN; also called Glycine--tRNA ligase; Glycyl translase; Glycyl-tRNA synthetase; glycine-tRNA ligase; obsolete duplicate of rxn19854, rxn27908
unnamed reaction (rxn46689): ATP + Glycine + GLY-tRNAs <=> PPi + AMP. EC 6.1.1.14; MetaCyc GLYCINE--TRNA-LIGASE-RXN; not balanced as written (MI:C:-30/H:-39/N:-12/O:-22/P:-3/R:-1|CI:1)
L-proline:tRNA(Pro) ligase (AMP-forming) (rxn06445): ATP + L-Proline + tRNA(Pro) <=> PPi + AMP + 2 H+ + L-Prolyl-tRNA(Pro). EC 6.1.1.15; KEGG R03661; BiGG PROTRS, YHR020W; Rhea 14305, 14306, 14307, 14308; also called Prolyl-tRNA synthetase; proline--trna ligase; not balanced as written (MI:C:5/H:13/N:-5/O:13/P:2/R:2)
prolyl-s-RNA synthetase (rxn20616): ATP + L-Proline + PRO-tRNAs <=> PPi + AMP + 2 H+ + Charged-PRO-tRNAs. EC 6.1.1.15; MetaCyc PROLINE--TRNA-LIGASE-RXN; also called L-proline:tRNAPro ligase (AMP-forming); proline translase; proline-tRNA ligase; prolinyl-tRNA ligase; not balanced as written (MI:-:3)
PROLINE--TRNA-LIGASE-RXN.d (rxn38267): ATP + L-Proline + PRO-tRNAs <=> PPi + AMP + 2 H+ + Charged-PRO-tRNAs. EC 6.1.1.15; MetaCyc PROLINE--TRNA-LIGASE-RXN; also called L-proline:tRNAPro ligase (AMP-forming); proline translase; proline-tRNA ligase; prolinyl-tRNA ligase; not balanced as written (MI:-:3); obsolete duplicate of rxn20616
unnamed reaction (rxn41196): ATP + L-Proline + PRO-tRNAs <=> PPi + AMP. EC 6.1.1.15; MetaCyc PROLINE--TRNA-LIGASE-RXN; not balanced as written (MI:C:-33/H:-43/N:-12/O:-22/P:-3/R:-1|CI:1)
L-Cysteine:tRNA(Cys) ligase (AMP-forming) (rxn06435): ATP + L-Cysteine + tRNA(Cys) <=> PPi + AMP + H+ + L-Cysteinyl-tRNA(Cys). EC 6.1.1.16; KEGG R03650; BiGG CYSTRS, YNL247W; Rhea 17773, 17774, 17775, 17776; also called Cysteinyl-tRNA synthetase; cysteine--trna ligase; not balanced as written (MI:C:10/H:16/O:13/P:2/R:1|CI:-1)
cysteinyl-transferRNA synthetase (rxn19348): ATP + L-Cysteine + CYS-tRNAs <=> PPi + AMP + H+ + Charged-CYS-tRNAs. EC 6.1.1.16; MetaCyc CYSTEINE--TRNA-LIGASE-RXN; also called L-cysteine:tRNACys ligase (AMP-forming); cysteine translase; cysteine-tRNA ligase; cysteinyl-tRNA synthetase
CYSTEINE--TRNA-LIGASE-RXN.n (rxn38065): ATP + L-Cysteine + CYS-tRNAs <=> PPi + AMP + H+ + Charged-CYS-tRNAs. EC 6.1.1.16; MetaCyc CYSTEINE--TRNA-LIGASE-RXN; also called L-cysteine:tRNACys ligase (AMP-forming); cysteine translase; cysteine-tRNA ligase; cysteinyl-tRNA synthetase; obsolete duplicate of rxn19348
unnamed reaction (rxn43736): ATP + L-Cysteine + CYS-tRNAs <=> PPi + AMP. EC 6.1.1.16; MetaCyc CYSTEINE--TRNA-LIGASE-RXN; not balanced as written (MI:C:-31/H:-41/N:-12/O:-22/P:-3/R:-1/S:-1|CI:1)
L-glutamate:tRNA(Glu) ligase (AMP-forming) (rxn06937): ATP + L-Glutamate + tRNA-Glu <=> PPi + AMP + H+ + L-Glutamyl-tRNA-Glu. EC 6.1.1.17, 6.1.1.24; KEGG R05578; BiGG GLUTRS, GLUTRSm; Rhea 23540, 23541, 23542, 23543; also called Glutamate--tRNA ligase; Glutamyl-tRNA synthetase; Glutamyl-tRNAsynthetase; glutamate--trna ligase; not balanced as written (MI:C:10/H:16/O:13/P:2/R:1|CI:-1)
glutamic acid translase (rxn19824): ATP + L-Glutamate + GLT-tRNAs <=> PPi + AMP + H+ + Charged-GLT-tRNAs. EC 6.1.1.17; MetaCyc GLURS-RXN; also called Glutamate--tRNA ligase; Glutamyl-tRNA synthetase; L-glutamate:tRNAGlu ligase (AMP-forming); glutamate-tRNA ligase
Glutamic acid translase (rxn27884): ATP + L-Glutamate + GLT-tRNAs <=> PPi + AMP + H+ + Charged-GLT-tRNAs. EC 6.1.1.17; MetaCyc GLURS-RXN; also called Glutamate--tRNA ligase; Glutamyl-tRNA synthetase; L-glutamate:tRNAGlu ligase (AMP-forming); glutamate-tRNA ligase; obsolete duplicate of rxn19824
glutamyl-tRNA synthetase, mitochondrial (rxn30387): ATP + L-Glutamate + tRNA-Glu <=> PPi + AMP + H+ + L-Glutamyl-tRNA-Glu. EC 6.1.1.17, 6.1.1.24; KEGG R05578; BiGG GLUTRS, GLUTRSm; Rhea 23540, 23541, 23542, 23543; also called Glutamate--tRNA ligase; Glutamyl-tRNA synthetase; Glutamyl-tRNAsynthetase; L-Glutamate:tRNA(Glu) ligase (AMP-forming); not balanced as written (MI:C:10/H:16/O:13/P:2/R:1|CI:-1); obsolete duplicate of rxn06937, rxn32256
Glutamate--tRNA ligase (rxn32256): ATP + L-Glutamate + tRNA-Glu <=> PPi + AMP + H+ + L-Glutamyl-tRNA-Glu. EC 6.1.1.17, 6.1.1.24; KEGG R05578; BiGG GLUTRS, GLUTRSm; Rhea 23540, 23541, 23542, 23543; also called Glutamyl-tRNA synthetase; Glutamyl-tRNAsynthetase; L-Glutamate:tRNA(Glu) ligase (AMP-forming); L-glutamate:tRNA(Glu) ligase (AMP-forming); not balanced as written (MI:C:10/H:16/O:13/P:2/R:1|CI:-1); obsolete duplicate of rxn06937, rxn30387
unnamed reaction (rxn47732): ATP + L-Glutamate + GLT-tRNAs <=> PPi + AMP. EC 6.1.1.17; MetaCyc GLURS-RXN; not balanced as written (MI:C:-33/H:-42/N:-12/O:-24/P:-3/R:-1|CI:2)
L-Glutamine:tRNA(Gln) ligase (AMP-forming) (rxn06437): ATP + L-Glutamine + tRNA(Gln) <=> PPi + AMP + H+ + Gln-tRNA(Gln). EC 6.1.1.18; KEGG R03652; BiGG GLNTRS; Rhea 20121, 20122, 20123, 20124; also called Glutaminyl-tRNA synthetase; glutamine--trna ligase; not balanced as written (MI:C:10/H:16/O:13/P:2/R:1|CI:-1)
glutamine-tRNA ligase (rxn19832): ATP + L-Glutamine + GLN-tRNAs <=> PPi + AMP + H+ + Charged-GLN-tRNAs. EC 6.1.1.18; MetaCyc GLUTAMINE--TRNA-LIGASE-RXN; also called GlnRS; L-glutamine:tRNAGln ligase (AMP-forming); glutamate-tRNA ligase; glutamine translase
unnamed reaction (rxn41902): ATP + L-Glutamine + GLN-tRNAs <=> PPi + AMP. EC 6.1.1.18; MetaCyc GLUTAMINE--TRNA-LIGASE-RXN; not balanced as written (MI:C:-33/H:-44/N:-13/O:-23/P:-3/R:-1|CI:1)
L-Arginine:tRNA(Arg) ligase (AMP-forming) (rxn06432): ATP + L-Arginine + tRNA(Arg) <=> PPi + AMP + H+ + L-Arginyl-tRNA. EC 6.1.1.19; KEGG R03646; BiGG ARGTRS, ARGTRSm, MSR1, YDR341C; Rhea 20301, 20302, 20303, 20304; also called Arginyl-tRNA synthetase; arginine--trna ligase; not balanced as written (MI:C:10/H:16/O:13/P:2/R:1|CI:-1)
arginine-tRNA ligase (rxn19182): ATP + L-Arginine + ARG-tRNAs <=> PPi + AMP + H+ + Charged-ARG-tRNAs. EC 6.1.1.19; MetaCyc ARGININE--TRNA-LIGASE-RXN; also called L-arginine:tRNAArg ligase (AMP-forming); arginine translase; arginine-tRNA synthetase; arginyl transfer ribonucleic acid synthetase
Arginyl-tRNA synthetase, mitochondrial (rxn30352): ATP + L-Arginine + tRNA(Arg) <=> PPi + AMP + H+ + L-Arginyl-tRNA. EC 6.1.1.19; KEGG R03646; BiGG ARGTRS, ARGTRSm, MSR1, YDR341C; Rhea 20301, 20302, 20303, 20304; also called Arginyl-tRNA synthetase; L-Arginine:tRNA(Arg) ligase (AMP-forming); arginine--trna ligase; not balanced as written (MI:C:10/H:16/O:13/P:2/R:1|CI:-1); obsolete duplicate of rxn06432
ARGININE--TRNA-LIGASE-RXN.d (rxn38045): ATP + L-Arginine + ARG-tRNAs <=> PPi + AMP + H+ + Charged-ARG-tRNAs. EC 6.1.1.19; MetaCyc ARGININE--TRNA-LIGASE-RXN; also called L-arginine:tRNAArg ligase (AMP-forming); arginine translase; arginine-tRNA ligase; arginine-tRNA synthetase; obsolete duplicate of rxn19182
unnamed reaction (rxn41927): ATP + L-Arginine + ARG-tRNAs <=> PPi + AMP. EC 6.1.1.19; MetaCyc ARGININE--TRNA-LIGASE-RXN; not balanced as written (MI:C:-34/H:-49/N:-15/O:-22/P:-3/R:-1)
L-Phenylalanine:tRNA(Ala) ligase (AMP-forming) (rxn06444): ATP + L-Phenylalanine + tRNA(Phe) <=> PPi + AMP + H+ + L-Phenylalanyl-tRNA(Phe). EC 6.1.1.20; KEGG R03660; BiGG MSF1, PHETRS, PHETRSm; Rhea 19413, 19414, 19415, 19416; also called Phenylalanyl-tRNA synthetase; phenylalanine--trna ligase; not balanced as written (MI:C:5/H:12/N:-5/O:13/P:2/R:2|CI:-1)
phenylalanyl-tRNA ligase (rxn20537): ATP + L-Phenylalanine + PHE-tRNAs <=> PPi + AMP + 2 H+ + Charged-PHE-tRNAs. EC 6.1.1.20; MetaCyc PHENYLALANINE--TRNA-LIGASE-RXN; also called L-phenylalanine:tRNAPhe ligase (AMP-forming); L-phenylalanyl-tRNA synthetase; Phenylalanine translase; Phenylalanine--tRNA ligase
Phenylalanine--tRNA ligase (rxn28061): ATP + L-Phenylalanine + PHE-tRNAs <=> PPi + AMP + 2 H+ + Charged-PHE-tRNAs. EC 6.1.1.20; MetaCyc PHENYLALANINE--TRNA-LIGASE-RXN; also called L-phenylalanine:tRNAPhe ligase (AMP-forming); L-phenylalanyl-tRNA synthetase; Phenylalanine translase; Phenylalanyl-tRNA synthetase; obsolete duplicate of rxn20537, rxn38255
Phenylalanyl-tRNA synthetase, mitochondrial (rxn30163): ATP + L-Phenylalanine + tRNA(Phe) <=> PPi + AMP + H+ + L-Phenylalanyl-tRNA(Phe). EC 6.1.1.20; KEGG R03660; BiGG MSF1, PHETRS, PHETRSm; Rhea 19413, 19414, 19415, 19416; also called L-Phenylalanine:tRNA(Ala) ligase (AMP-forming); Phenylalanyl-tRNA synthetase; phenylalanine--trna ligase; not balanced as written (MI:C:5/H:12/N:-5/O:13/P:2/R:2|CI:-1); obsolete duplicate of rxn06444
PHENYLALANINE--TRNA-LIGASE-RXN.d (rxn38255): ATP + L-Phenylalanine + PHE-tRNAs <=> PPi + AMP + 2 H+ + Charged-PHE-tRNAs. EC 6.1.1.20; MetaCyc PHENYLALANINE--TRNA-LIGASE-RXN; also called L-phenylalanine:tRNAPhe ligase (AMP-forming); L-phenylalanyl-tRNA synthetase; Phenylalanine translase; Phenylalanine--tRNA ligase; obsolete duplicate of rxn20537, rxn28061
unnamed reaction (rxn47831): ATP + L-Phenylalanine + PHE-tRNAs <=> PPi + AMP. EC 6.1.1.20; MetaCyc PHENYLALANINE--TRNA-LIGASE-RXN; not balanced as written (MI:C:-37/H:-45/N:-12/O:-22/P:-3/R:-1|CI:1)
L-Histidine:tRNA(His) ligase (AMP-forming) (rxn06439): ATP + L-Histidine + tRNA(His) <=> PPi + AMP + H+ + L-Histidyl-tRNA(His). EC 6.1.1.21; KEGG R03655; BiGG HISTRS, HISTRSm, HTS1; Rhea 17313, 17314, 17315, 17316; also called Histidyl-tRNA synthetase; histidine--trna ligase; histidyl-tRNA synthetase; not balanced as written (MI:C:5/H:12/N:-5/O:13/P:2/R:2|CI:-1)
histidyl-tRNA synthetase (rxn19894): ATP + L-Histidine + HIS-tRNAs <=> PPi + AMP + 2 H+ + Charged-HIS-tRNAs. EC 6.1.1.21; MetaCyc HISTIDINE--TRNA-LIGASE-RXN; also called L-histidine:tRNAHis ligase (AMP-forming); histidine translase; histidine-tRNA ligase; histidyl-transfer ribonucleate synthetase
histidyl-tRNA synthetase, mitochondrial (rxn30394): ATP + L-Histidine + tRNA(His) <=> PPi + AMP + H+ + L-Histidyl-tRNA(His). EC 6.1.1.21; KEGG R03655; BiGG HISTRS, HISTRSm, HTS1; Rhea 17313, 17314, 17315, 17316; also called Histidyl-tRNA synthetase; L-Histidine:tRNA(His) ligase (AMP-forming); histidine--trna ligase; histidyl-tRNA synthetase; not balanced as written (MI:C:5/H:12/N:-5/O:13/P:2/R:2|CI:-1); obsolete duplicate of rxn06439
HISTIDINE--TRNA-LIGASE-RXN.d (rxn38149): ATP + L-Histidine + HIS-tRNAs <=> PPi + AMP + 2 H+ + Charged-HIS-tRNAs. EC 6.1.1.21; MetaCyc HISTIDINE--TRNA-LIGASE-RXN; also called L-histidine:tRNAHis ligase (AMP-forming); histidine translase; histidine-tRNA ligase; histidyl-tRNA synthetase; obsolete duplicate of rxn19894
unnamed reaction (rxn40608): ATP + L-Histidine + HIS-tRNAs <=> PPi + AMP. EC 6.1.1.21; MetaCyc HISTIDINE--TRNA-LIGASE-RXN; not balanced as written (MI:C:-34/H:-43/N:-14/O:-22/P:-3/R:-1|CI:1)
L-Asparagine:tRNA(Asn) ligase (AMP-forming) (rxn06434): ATP + L-Asparagine + tRNA(Asn) <=> PPi + AMP + H+ + Asn-tRNA(Asn). EC 6.1.1.22; KEGG R03648; BiGG ASNTRS, ASNTRSm; Rhea 11180, 11181, 11182, 11183; also called Asparaginyl-tRNA synthetase; asparaginyl-tRNA synthetase, miotchondrial; not balanced as written (MI:C:5/H:11/N:-5/O:13/P:2/R:2|CI:-2)
L-asparagine:tRNAAsn ligase (AMP-forming) (rxn19209): ATP + L-Asparagine + ASN-tRNAs <=> PPi + AMP + 2 H+ + Charged-ASN-tRNAs. EC 6.1.1.22; MetaCyc ASPARAGINE--TRNA-LIGASE-RXN; also called Asparagine translase; Asparagine--tRNA ligase; Asparaginyl-tRNA synthetase; asparagine translase
Asparagine--tRNA ligase (rxn27721): ATP + L-Asparagine + ASN-tRNAs <=> PPi + AMP + 2 H+ + Charged-ASN-tRNAs. EC 6.1.1.22; MetaCyc ASPARAGINE--TRNA-LIGASE-RXN; also called Asparagine translase; Asparaginyl-tRNA synthetase; L-asparagine:tRNAAsn ligase (AMP-forming); asparagine translase; obsolete duplicate of rxn19209, rxn38047
asparaginyl-tRNA synthetase, miotchondrial (rxn30354): ATP + L-Asparagine + tRNA(Asn) <=> PPi + AMP + H+ + Asn-tRNA(Asn). EC 6.1.1.22; KEGG R03648; BiGG ASNTRS, ASNTRSm; Rhea 11180, 11181, 11182, 11183; also called Asparaginyl-tRNA synthetase; L-Asparagine:tRNA(Asn) ligase (AMP-forming); not balanced as written (MI:C:5/H:11/N:-5/O:13/P:2/R:2|CI:-2); obsolete duplicate of rxn06434
ASPARAGINE--TRNA-LIGASE-RXN.d (rxn38047): ATP + L-Asparagine + ASN-tRNAs <=> PPi + AMP + 2 H+ + Charged-ASN-tRNAs. EC 6.1.1.22; MetaCyc ASPARAGINE--TRNA-LIGASE-RXN; also called Asparagine translase; Asparagine--tRNA ligase; Asparaginyl-tRNA synthetase; L-asparagine:tRNAAsn ligase (AMP-forming); obsolete duplicate of rxn19209, rxn27721
unnamed reaction (rxn40703): ATP + L-Asparagine + ASN-tRNAs <=> PPi + AMP. EC 6.1.1.22; MetaCyc ASPARAGINE--TRNA-LIGASE-RXN; not balanced as written (MI:C:-32/H:-42/N:-13/O:-23/P:-3/R:-1|CI:1)
L-Aspartate:tRNAAsp ligase (AMP-forming) (rxn06433): ATP + L-Aspartate + tRNA(Asn) <=> PPi + AMP + Asp-tRNA(Asn). EC 6.1.1.23; KEGG R03647; also called aspartate--trna(asn) ligase; not balanced as written (MI:C:5/H:11/N:-5/O:13/P:2/R:2|CI:-2)
nondiscriminating aspartyl-tRNA synthetase (rxn18994): ATP + L-Aspartate + ASX-tRNAs <=> PPi + AMP + H+ + ASPARTYL-ASX-TRNAS. EC 6.1.1.23; MetaCyc 6.1.1.23-RXN; also called L-aspartate:tRNAAsx ligase (AMP-forming); aspartate-tRNAAsn ligase
L-Glutamate:tRNA(Gln) ligase (AMP-forming) (rxn06436): ATP + L-Glutamate + tRNA(Gln) <=> PPi + AMP + Glu-tRNA(Gln). EC 6.1.1.24; KEGG R03651; BiGG GLUTRS(Gln); Rhea 64612, 64613, 64614, 64615; also called Glutamyl-tRNA synthetase (Gln); glutamate-tRNA ligase (glutamyl-tRNA synthetase) (GluRS), putative; not balanced as written (MI:C:18/H:22/N:6/O:21/P:4|CI:-4)
glutamate-tRNAGln ligase (rxn18995): ATP + L-Glutamate + GLX-tRNAs <=> PPi + AMP + H+ + GLUTAMYL-GLX-TRNAS. EC 6.1.1.24; MetaCyc 6.1.1.24-RXN; also called L-glutamate:tRNAGlx ligase (AMP-forming); nondiscriminating glutamyl-tRNA synthetase
glutamate-tRNA ligase (glutamyl-tRNA synthetase) (GluRS), putative (rxn31244): ATP + L-Glutamate + tRNA(Gln) <=> PPi + AMP + Glu-tRNA(Gln). EC 6.1.1.24; KEGG R03651; BiGG GLUTRS(Gln); Rhea 64612, 64613, 64614, 64615; also called Glutamyl-tRNA synthetase (Gln); L-Glutamate:tRNA(Gln) ligase (AMP-forming); not balanced as written (MI:C:18/H:22/N:6/O:21/P:4|CI:-4); obsolete duplicate of rxn06436
L-lysine:tRNAPyl ligase (AMP-forming) (rxn07461): ATP + L-Lysine + tRNA(Pyl) <=> PPi + AMP + L-Lysyl-tRNA(Pyl). EC 6.1.1.25; KEGG R07646; not balanced as written (CPDFORMERROR)
L-lysine:tRNAPyl ligase (AMP-forming) (rxn18996): ATP + L-Lysine + PYL-tRNA <=> PPi + AMP + H+ + Lysyl-PYL-tRNAs. EC 6.1.1.25; MetaCyc 6.1.1.25-RXN; also called lysine-tRNAPyl ligase
L-pyrrolysine:tRNA(Pyl) ligase (AMP-forming) (rxn14187): ATP + Pyrrolysine + tRNA(Pyl) <=> PPi + AMP + L-Pyrrolysyl-tRNA(Pyl). EC 6.1.1.26; KEGG R08578; Rhea 19277, 19278, 19279, 19280; not balanced as written (CPDFORMERROR)
pyrrolysine-tRNAPyl ligase (rxn18997): ATP + Pyrrolysine + PYL-tRNA <=> PPi + AMP + H+ + Charged-PYL-tRNAs. EC 6.1.1.26; MetaCyc 6.1.1.26-RXN; also called L-pyrrolysine:tRNAPyl ligase (AMP-forming); PylS; pyrrolysyl-tRNA synthetase
O-phospho-L-serine:tRNA(Cys) ligase (AMP-forming) (rxn14309): ATP + phosphoserine + tRNA(Cys) <=> PPi + AMP + O-Phosphoseryl-tRNA(Cys). EC 6.1.1.27; KEGG R08576; not balanced as written (MI:C:5/H:11/N:-5/O:13/P:2/R:2|CI:-2)
O-phosphoseryl-tRNA ligase (rxn21077): ATP + phosphoserine + CYS-tRNAs <=> PPi + AMP + H+ + L-SEP-tRNACys. EC 6.1.1.27; MetaCyc RXN-10718; also called O-phospho-L-serine-tRNA ligase; O-phospho-L-serine:tRNACys ligase (AMP-forming); SepRS; non-canonical O-phosphoseryl-tRNA synthetase